Pathway figure: Adaptor protein containing pleckstrin homology (PH) domain, phosphotyrosine-binding (PTB) domain, and leucine zipper motif (APPL1)-mediated adiponectin and insulin-signaling pathways
Paper: APPL1: role in adiponectin signaling and beyond. Sathyaseelan S. Deepa, et al. Am J Physiol Endocrinol Metab. 2009 Jan;296(1):E22-E36. PMC2636986, Fig. 1
Automatic matches of the figure's words to Homo sapiens gene names (unchecked): ADIPOR1, PDK1, APPL1, MTOR, RHOB, TSC1, TSC2

Caption: Model of adaptor protein containing pleckstrin homology (PH) domain, phosphotyrosine-binding (PTB) domain, and leucine zipper motif (APPL1)-mediated adiponectin and insulin-signaling pathways. Adiponectin (Ad) binding to the extracellular COOH terminus of adiponectin receptor 1 (AdipoR1) recruits APPL1 to the intracellular NH2 terminus of AdipoR1 and activation of AMPK, p38 MAPK, and Rab5. 1) Activation of the AMP-activated kinase (AMPK)/tuberous sclerosis complex (TSC)1/2 signaling pathway reduces mammalian target of rapamycin (mTOR)/p70 S6 (S6K)-mediated serine phosphorylation of insulin receptor substrate (IRS) proteins, which results in the enhancement of IRS tyrosine phosphorylation and insulin signaling to activate Akt, leading to glucose uptake. 2) Activated AMPK phosphorylates and thereby inactivates acetyl-CoA carboxylase (ACC), resulting in fatty acid oxidation. 3) Activated AMPK phosphorylates endothelial nitric oxide (NO) synthase (eNOS), leading to the formation of eNOS-heat shock protein 90 (Hsp90) complex and generation of NO to mediate the vasodilating effect of adiponectin. 4) Activated AMPK inhibits IKK-NF-κB-phosphatase and tensin homolog (PTEN) pathway, mediating the cytoprotective effect of adiponectin. 5) Binding of adiponectin to AdipoR1 stimulates glucose transporter 4 (GLUT4) translocation and glucose uptake through phosphorylated AMPK, phosphorylated p38 MAPK, and Rab5.
